# MAP2K2 (mitogen-activated protein kinase kinase 2)

Organism: Gallus gallus
Source: PhosphoSitePlus kinase-substrate dataset
Notation: residue and position, then seven residues on each side, with modifiable residues in lower case

Substrates (1):
- ARNTL (aryl hydrocarbon receptor nuclear translocator like): T534 SPLNITStPPPDTSS (in vivo and in vitro)
